TAF7: innate immunity interactions
Curated in InnateDB. Organism: Homo sapiens.

CSNK2A1 physically interacts with TAF7 (physical interaction; TAF7 dna). chromatin immunoprecipitation assays, epithelial cell, cervical cancer cell line, PMID 15893730; cross-linking study, PMID 15893730
CSNK2B interacts with TAF7 (physical association; TAF7 dna). chromatin immunoprecipitation assays, epithelial cell, cervical cancer cell line, PMID 15893730; cross-linking study, PMID 15893730
ERCC3 interacts with TAF7 (physical association; TAF7 dna). chromatin immunoprecipitation assays, epithelial cell, cervical cancer cell line, PMID 15893730; cross-linking study, PMID 15893730
SUB1 interacts with TAF7 (physical association; TAF7 dna). chromatin immunoprecipitation assays, epithelial cell, cervical cancer cell line, PMID 15893730; cross-linking study, PMID 15893730